FABP4 (fatty acid binding protein 4)
Homo sapiens, CollecTRI2

Regulator class: candidate transcription cofactor
Content: signed links from curated resources and from text mining of abstracts (ExTRI2); counts in brackets are statements of an increase or a decrease

Activated targets (92):
- UCP1 (uncoupling protein 1): ExTRI2 (2 up, 0 down); PMID 15684380, 8967464
- BAX (BCL2 associated X, apoptosis regulator): ExTRI2; PMID 30904493
- CD36 (CD36 molecule (CD36 blood group)): ExTRI2; PMID 36674544
- SLC12A3 (solute carrier family 12 member 3): ExTRI2 (2 up, 0 down); PMID 31821481
- CASP3 (caspase 3): ExTRI2 (2 up, 0 down); PMID 35541316, 30904493
- PGF (placental growth factor): ExTRI2; PMID 24802082
- GGH (gamma-glutamyl hydrolase): ExTRI2; PMID 29394285
- GIPR (gastric inhibitory polypeptide receptor): ExTRI2; PMID 35192688
- PTGS2 (prostaglandin-endoperoxide synthase 2): ExTRI2 (3 up, 1 down); PMID 21046125, 17680922, 35706027, 23463959, 26310911
- SELP (selectin P): ExTRI2; PMID 33287461
- TNF (tumor necrosis factor): ExTRI2 (8 up, 4 down); PMID 34760070, 27697222, 10866041, 28385723, 35706027, 8910278, 30135658, 32977290 and 5 more
- CYP21A2 (cytochrome P450 family 21 subfamily A member 2): ExTRI2; PMID 17213386
- PTGDS (prostaglandin D2 synthase): ExTRI2; PMID 30760783
- TGFB1 (transforming growth factor beta 1): ExTRI2; PMID 34105268
- MYC (MYC proto-oncogene, bHLH transcription factor): ExTRI2 (2 up, 0 down); PMID 24312381
- DBH (dopamine beta-hydroxylase): ExTRI2 (2 up, 0 down); PMID 7616204
- ANGPT2 (angiopoietin 2): ExTRI2; PMID 24802082
- DNMT1 (DNA methyltransferase 1): ExTRI2; PMID 28993705
- PNMT (phenylethanolamine N-methyltransferase): ExTRI2; PMID 19539715, 12021400, 26475702, 26761434
- MAOA (monoamine oxidase A): ExTRI2; PMID 27166283
- LPL (lipoprotein lipase): ExTRI2 (2 up, 1 down); PMID 25897794, 16303844, 36836883
- IL1A (interleukin 1 alpha): ExTRI2; PMID 29454748
- NOS2 (nitric oxide synthase 2): ExTRI2 (2 up, 0 down); PMID 35706027, 28214555
- MMP3 (matrix metallopeptidase 3): ExTRI2; PMID 34651666
- CCN4 (cellular communication network factor 4): ExTRI2; PMID 28620819
- PPARG (peroxisome proliferator activated receptor gamma): ExTRI2 (10 up, 9 down); PMID 33488790, 17516629, 21489952, 16704309, 25897794, 37905351, 25865078, 33260074 and 10 more
- SLC9A1 (solute carrier family 9 member A1): ExTRI2; PMID 8769760
- CYP11A1 (cytochrome P450 family 11 subfamily A member 1): ExTRI2; PMID 17213386
- PLA2G4A (phospholipase A2 group IVA): ExTRI2; PMID 15827566
- CXCL10 (C-X-C motif chemokine ligand 10): ExTRI2; PMID 37487374
- DDIT3 (DNA damage inducible transcript 3): ExTRI2 (3 up, 2 down); PMID 32920196, 25582199, 35541316, 30135658, 30904493
- PROK2 (prokineticin 2): ExTRI2; PMID 28620819
- HSPA5 (heat shock protein family A (Hsp70) member 5): ExTRI2 (4 up, 2 down); PMID 30904493, 25582199, 35541316, 30135658, 23180827
- SHH (sonic hedgehog signaling molecule): ExTRI2; PMID 28620819
- NOX4 (NADPH oxidase 4): ExTRI2; PMID 23372061
- ADRB1 (adrenoceptor beta 1): ExTRI2; PMID 10860867
- CDH2 (cadherin 2): ExTRI2; PMID 34702269
- ABCB11 (ATP binding cassette subfamily B member 11): ExTRI2; PMID 29355600
- IFNG (interferon gamma): ExTRI2 (2 up, 0 down); PMID 17114450
- ADAMTS4 (ADAM metallopeptidase with thrombospondin type 1 motif 4): ExTRI2; PMID 37354697
- PPARA (peroxisome proliferator activated receptor alpha): ExTRI2; PMID 36836883
- INSR (insulin receptor): ExTRI2; PMID 27939595, 18638371
- CCL2 (C-C motif chemokine ligand 2): ExTRI2 (4 up, 0 down); PMID 24312381, 23372061, 25897794, 30135658
- IL6 (interleukin 6): ExTRI2 (5 up, 3 down); PMID 23008513, 35706027, 27697222, 28385723, 29454748, 32977290, 30135658, 25161868 and 3 more
- IL12B (interleukin 12B): ExTRI2; PMID 17114450
- TIMP1 (TIMP metallopeptidase inhibitor 1): ExTRI2; PMID 28620819
- MMP9 (matrix metallopeptidase 9): ExTRI2 (6 up, 1 down); PMID 37949671, 33088219, 34651666, 38113968, 32350521
- NFE2L2 (NFE2 like bZIP transcription factor 2): ExTRI2 (3 up, 0 down); PMID 34998697
- DBI (diazepam binding inhibitor, acyl-CoA binding protein): ExTRI2; PMID 8964505
- ATF6 (activating transcription factor 6): ExTRI2; PMID 30904493
- ICAM1 (intercellular adhesion molecule 1): ExTRI2 (2 up, 0 down); PMID 33287461, 31097687
- CCK (cholecystokinin): ExTRI2; PMID 11022044
- CRP (C-reactive protein): ExTRI2 (2 up, 0 down); PMID 25374024, 24044564, 20920650, 18679408
- GAST (gastrin): ExTRI2; PMID 2566164
- NPPB (natriuretic peptide B): ExTRI2; PMID 33719658
- RELA (RELA proto-oncogene, NF-kB subunit): ExTRI2 (2 up, 0 down); PMID 37487374, 33991998
- CEBPA (CCAAT enhancer binding protein alpha): ExTRI2; PMID 24381005
- TLR4 (toll like receptor 4): ExTRI2 (3 up, 0 down); PMID 33719658, 23328519
- HSD11B1 (hydroxysteroid 11-beta dehydrogenase 1): ExTRI2; PMID 24381005
- AGXT (alanine--glyoxylate aminotransferase): ExTRI2; PMID 12169688
- ABCC2 (ATP binding cassette subfamily C member 2): ExTRI2; PMID 29355600
- CCND1 (cyclin D1): ExTRI2 (2 up, 0 down); PMID 24312381, 23372061
- NLRP3 (NLR family pyrin domain containing 3): ExTRI2 (2 up, 0 down); PMID 27795298, 33996256
- IL7 (interleukin 7): ExTRI2; PMID 22585040
- IGF1 (insulin like growth factor 1): ExTRI2; PMID 28620819
- SNAI1 (snail family transcriptional repressor 1): ExTRI2; PMID 33088219
- AIF1 (allograft inflammatory factor 1): ExTRI2; PMID 28214555
- VIM (vimentin): ExTRI2; PMID 34702269
- SERPINA12 (serpin family A member 12): ExTRI2; PMID 30909620
- IL1B (interleukin 1 beta): ExTRI2 (3 up, 0 down); PMID 25897794, 35706027, 27795298
- CXCL3 (C-X-C motif chemokine ligand 3): ExTRI2; PMID 30462529
- MMP13 (matrix metallopeptidase 13): ExTRI2; PMID 34651666
- ACAT1 (acetyl-CoA acetyltransferase 1): ExTRI2; PMID 16313911
- MMP2 (matrix metallopeptidase 2): ExTRI2 (3 up, 0 down); PMID 24312381, 23372061, 33088219
- IL18 (interleukin 18): ExTRI2 (3 up, 0 down); PMID 31821481, 22585040
- MAPK8 (mitogen-activated protein kinase 8): ExTRI2; PMID 30904493
- NOX1 (NADPH oxidase 1): ExTRI2; PMID 23372061
- CASP1 (caspase 1): ExTRI2; PMID 27795298
- AKT1 (AKT serine/threonine kinase 1): ExTRI2 (2 up, 1 down); PMID 18353779, 22709426, 34007196
- TGFA (transforming growth factor alpha): ExTRI2 (4 up, 0 down); PMID 9174059, 18579641
- FOXM1 (forkhead box M1): ExTRI2 (2 up, 0 down); PMID 29158087
- DIO2 (iodothyronine deiodinase 2): ExTRI2; PMID 28128199
- ADIPOR1 (adiponectin receptor 1): ExTRI2; PMID 27939595
- CHP1 (calcineurin like EF-hand protein 1): ExTRI2; PMID 23372061
- CCND3 (cyclin D3): ExTRI2 (2 up, 0 down); PMID 9503147
- PYCARD (PYD and CARD domain containing): ExTRI2; PMID 35136993
- TFAP2B (transcription factor AP-2 beta): ExTRI2; PMID 32093221
- PRL (prolactin): ExTRI2; PMID 21704217
- JUN (Jun proto-oncogene, AP-1 transcription factor subunit): ExTRI2 (3 up, 0 down); PMID 35410456, 24312381
- AGT (angiotensinogen): ExTRI2 (2 up, 0 down); PMID 22071160, 11606482
- SOAT1 (sterol O-acyltransferase 1): ExTRI2; PMID 16313911
- ARID5B (AT-rich interaction domain 5B): ExTRI2 (2 up, 0 down); PMID 33757861

Repressed targets (61):
- LEP (leptin): ExTRI2 (1 up, 1 down); PMID 26310911, 36836883
- EIF2A (eukaryotic translation initiation factor 2A): ExTRI2; PMID 32920196
- ACSL5 (acyl-CoA synthetase long chain family member 5): ExTRI2; PMID 16303844
- IRS1 (insulin receptor substrate 1): ExTRI2; PMID 22709426
- FABP1 (fatty acid binding protein 1): ExTRI2; PMID 15724839
- ABCA1 (ATP binding cassette subfamily A member 1): ExTRI2; PMID 16313911
- TP53 (tumor protein p53): ExTRI2; PMID 35136993
- ACOX1 (acyl-CoA oxidase 1): ExTRI2; PMID 31097687
- HDAC3 (histone deacetylase 3): ExTRI2; PMID 23192980
- PPARGC1A (PPARG coactivator 1 alpha): ExTRI2 (0 up, 3 down); PMID 24934978, 26310911, 18162510
- NPPA (natriuretic peptide A): ExTRI2 (1 up, 1 down); PMID 11821706, 33719658
- AOX1 (aldehyde oxidase 1): ExTRI2 (0 up, 2 down); PMID 26310911
- STAT3 (signal transducer and activator of transcription 3): ExTRI2 (1 up, 1 down); PMID 33991998, 35136993
- PLTP (phospholipid transfer protein): ExTRI2; PMID 25477345
- IL10 (interleukin 10): ExTRI2; PMID 22944001
- CASP12 (caspase 12 (gene/pseudogene)): ExTRI2 (1 up, 1 down); PMID 35541316, 30904493
- CAT (catalase): ExTRI2; PMID 27795298
- INS (insulin): ExTRI2 (1 up, 1 down); PMID 26147140, 24944906, 37969743
- NR3C1 (nuclear receptor subfamily 3 group C member 1): ExTRI2; PMID 7609914, 9015328
- CXCL12 (C-X-C motif chemokine ligand 12): ExTRI2; PMID 33287461
- FABP5 (fatty acid binding protein 5): ExTRI2 (0 up, 4 down); PMID 20603627, 31420256, 30590992, 10224167
- ADIPOQ (adiponectin, C1Q and collagen domain containing): ExTRI2 (2 up, 3 down); PMID 25865078, 18162510, 16303844, 36836883
- VCAM1 (vascular cell adhesion molecule 1): ExTRI2 (1 up, 1 down); PMID 33287461, 20111020
- BDNF (brain derived neurotrophic factor): ExTRI2; PMID 28721258
- EIF2AK3 (eukaryotic translation initiation factor 2 alpha kinase 3): ExTRI2; PMID 32920196
- UCP2 (uncoupling protein 2): ExTRI2 (0 up, 9 down); PMID 27795298, 25582199, 28546450, 26310911, 28214555
- FABP9 (fatty acid binding protein 9): ExTRI2; PMID 9361822
- LIPE (lipase E, hormone sensitive type): ExTRI2 (1 up, 2 down); PMID 16704309, 16303844, 24381005, 16313911
- SIRT1 (sirtuin 1): ExTRI2; PMID 35136993
- SLC2A4 (solute carrier family 2 member 4): ExTRI2; PMID 18162510
- MSRA (methionine sulfoxide reductase A): ExTRI2; PMID 27795298
- ACADL (acyl-CoA dehydrogenase long chain): ExTRI2; PMID 26310911
- SOD1 (superoxide dismutase 1): ExTRI2; PMID 25374024, 35706027
- ADGRE1 (adhesion G protein-coupled receptor E1): ExTRI2; PMID 28385723
- SOCS3 (suppressor of cytokine signaling 3): ExTRI2; PMID 19318353
- CADM3 (cell adhesion molecule 3): ExTRI2 (2 up, 1 down); PMID 35198079
- GDF3 (growth differentiation factor 3): ExTRI2 (0 up, 3 down); PMID 11396990
- CDH1 (cadherin 1): ExTRI2 (0 up, 2 down); PMID 33088219, 34702269
- ESR1 (estrogen receptor 1): ExTRI2 (1 up, 1 down); PMID 24416430
- VHL (von Hippel-Lindau tumor suppressor): ExTRI2; PMID 22150821
- NOS3 (nitric oxide synthase 3): ExTRI2 (2 up, 5 down); PMID 22709426, 23391391, 22562362, 21175571, 33287461
- MAPK14 (mitogen-activated protein kinase 14): ExTRI2; PMID 22562362
- NTRK2 (neurotrophic receptor tyrosine kinase 2): ExTRI2; PMID 28721258
- ORMDL3 (ORMDL sphingolipid biosynthesis regulator 3): ExTRI2; PMID 25161868
- SSR1 (signal sequence receptor subunit 1): ExTRI2; PMID 25161868
- SOD2 (superoxide dismutase 2): ExTRI2 (1 up, 1 down); PMID 7491977, 27795298
- PCK1 (phosphoenolpyruvate carboxykinase 1): ExTRI2; PMID 21406501
- PLIN1 (perilipin 1): ExTRI2; PMID 16303844
- EHHADH (enoyl-CoA hydratase and 3-hydroxyacyl CoA dehydrogenase): ExTRI2; PMID 31097687
- ACADM (acyl-CoA dehydrogenase medium chain): ExTRI2 (0 up, 2 down); PMID 26310911, 31097687
- TSC1 (TSC complex subunit 1): ExTRI2; PMID 25213336
- CDKN2B (cyclin dependent kinase inhibitor 2B): ExTRI2 (0 up, 3 down); PMID 27885273, 28993705
- SIRT3 (sirtuin 3): ExTRI2 (0 up, 5 down); PMID 26789108, 31207226
- PSMB5 (proteasome 20S subunit beta 5): ExTRI2; PMID 27795298
- BCL2 (BCL2 apoptosis regulator): ExTRI2; PMID 30904493
- ATG7 (autophagy related 7): ExTRI2 (0 up, 2 down); PMID 28094778
- ERN1 (endoplasmic reticulum to nucleus signaling 1): ExTRI2; PMID 25161868
- CPT1A (carnitine palmitoyltransferase 1A): ExTRI2; PMID 37150518
- CPT1B (carnitine palmitoyltransferase 1B): ExTRI2 (0 up, 2 down); PMID 26310911
- CCR2 (C-C motif chemokine receptor 2): ExTRI2; PMID 18162510
- BACE1 (beta-secretase 1): ExTRI2; PMID 26414661

Targets with no sign in the literature, given a positive sign by the database's default rules (33):
- ATP2A2 (ATPase sarcoplasmic/endoplasmic reticulum Ca2+ transporting 2): ExTRI2; PMID 18612190
- MYOD1 (myogenic differentiation 1): ExTRI2; PMID 27936164
- GOT2 (glutamic-oxaloacetic transaminase 2): ExTRI2; PMID 22723309
- FST (follistatin): ExTRI2; PMID 18768463
- PENK (proenkephalin): ExTRI2; PMID 10923996
- UGT1A1 (UDP glucuronosyltransferase family 1 member A1): ExTRI2; PMID 7721749
- MPG (N-methylpurine DNA glycosylase): ExTRI2; PMID 8756339
- VEGFA (vascular endothelial growth factor A): ExTRI2; PMID 23008513, 25161868, 34117325
- ANGPTL2 (angiopoietin like 2): ExTRI2; PMID 26397985
- NEFL (neurofilament light chain): ExTRI2; PMID 7745611
- AGTR2 (angiotensin II receptor type 2): ExTRI2; PMID 8986458
- FASN (fatty acid synthase): ExTRI2; PMID 8567694
- CTSV (cathepsin V): ExTRI2; PMID 2599113
- MYOG (myogenin): ExTRI2; PMID 27936164
- SLC34A1 (solute carrier family 34 member 1): ExTRI2; PMID 10710545
- IGFBP5 (insulin like growth factor binding protein 5): ExTRI2; PMID 8636084
- AVP (arginine vasopressin): ExTRI2; PMID 19215430
- RGN (regucalcin): ExTRI2; PMID 8979263
- SPRY1 (sprouty RTK signaling antagonist 1): ExTRI2; PMID 20410440
- TH (tyrosine hydroxylase): ExTRI2; PMID 9751166, 1349342
- KRT1 (keratin 1): ExTRI2; PMID 26343611
- PRPH (peripherin): ExTRI2; PMID 9061616
- BGLAP (bone gamma-carboxyglutamate protein): ExTRI2; PMID 2605954
- TFAP2A (transcription factor AP-2 alpha): ExTRI2; PMID 18579641
- HMOX1 (heme oxygenase 1): ExTRI2; PMID 18824663
- CHRNA3 (cholinergic receptor nicotinic alpha 3 subunit): ExTRI2; PMID 7721749
- DLST (dihydrolipoamide S-succinyltransferase): ExTRI2; PMID 12652908
- SSTR1 (somatostatin receptor 1): ExTRI2; PMID 8060391
- SLC17A3 (solute carrier family 17 member 3): ExTRI2; PMID 10710545
- RARRES2 (retinoic acid receptor responder 2): ExTRI2; PMID 28592510
- APEX1 (apurinic/apyrimidinic endodeoxyribonuclease 1): ExTRI2; PMID 10631378
- XDH (xanthine dehydrogenase): ExTRI2; PMID 30516339
- FABP3 (fatty acid binding protein 3): ExTRI2; PMID 9425108
